Adenosylcobalamin biosynthesis in Prochlorococcus marinus (strain MIT 9515)

Class: Cofactor biosynthesis

Member: Cobyric acid synthase, gene cobQ (P9515_13271), UniProt A2BXM3
  Function: Catalyzes amidations at positions B, D, E, and G on adenosylcobyrinic A,C-diamide. NH(2) groups are provided by glutamine, and one molecule of ATP is hydrogenolyzed for each amidation.
  Evidence for the pathway: by sequence model

Sub-pathway: cob(II)yrinate a,c-diamide from sirohydrochlorin (anaerobic route)
Step 6 of 10: Cobalt-precorrin-5B C(1)-methyltransferase, gene cbiD (P9515_00351), UniProt A2BTY3, EC 2.1.1.195
  Co-precorrin-5B + S-adenosyl-L-methionine = Co-precorrin-6A + S-adenosyl-L-homocysteine [RHEA:26285]
  Function: Catalyzes the methylation of C-1 in cobalt-precorrin-5B to form cobalt-precorrin-6A.
  Evidence for the pathway: by sequence model
